Relations of Homo sapiens KCNG1 in HumanCyc, through Pathway Commons
These relations were computed from reaction records, so a cited paper may support only one of the underlying steps.

KCNG1 catalyses a step that follows the step catalysed by SLC24A1.
KCNG1 catalyses a step that precedes the step catalysed by SLC24A1.
KCNG1 controls transport of the chemical potassium(1+) [PMID 9023774, 9230439, 9452476, 9831708, 10025409, 10219239 and 51 more].